Protein: GEMIN5 (gem nuclear organelle associated protein 5)
Species: Homo sapiens
Database: PhosphoSitePlus regulatory sites
Protein type: Nuclear receptor co-regulator; RNA processing; RNA splicing; RNA-binding
UniProt: Q8TEQ6

Modified sites with a known effect (1):
- T897 phosphorylation: RFHLGLFtDRATLYR | function: molecular association, regulation; protein conformation | process: translation, induced | protein binding: G3BP-2 (induced); ELF4 (induced); FMR1 (induced); AGO2 (induced); IGF2BP2 (induced); IGF2BP3 (induced) | PMID 36420152
